Reaction: H+ + NADPH + Benzylacetone <-> Unknown + NADP+ (SABIO-RK)

Rattus norvegicus: sepiapterin reductase (EC 1.1.1.153), Spr (P18297). Source: Carbonyl reductase activity of sepiapterin reductase from rat erythrocytes (PMID 3904835).
  - NADPH + H+ + Benzylacetone => Unknown + NADP+; tissue erythrocyte; rate law Michaelis-Menten; pH 6.4, 25 °C; Vmax 2e-06 ± 1.667e-07 mol s^-1 g^-1, concentration(NADPH) 0.0001 M, Vmax/Km(Benzylacetone) 0.04667 l g^-1 s^-1, Km(Benzylacetone) 4.3e-05 ± 1.5e-05 M